# C1b-C1b:O2b+*-*+S1a:C1c-C1c
KEGG reaction class RC02948 (atom-type changes at the reaction centre, the different atoms and the matched atoms)

## Substrate-product pairs
- L-Cysteine / O-Phospho-L-serine
- L-Cysteinyl-tRNA(Cys) / O-Phosphoseryl-tRNA(Cys)

## Reactions
- O-Phospho-L-serine + Hydrogen sulfide <=> L-Cysteine + Orthophosphate (R07274)
- O-Phosphoseryl-tRNA(Cys) + Hydrogen sulfide <=> L-Cysteinyl-tRNA(Cys) + Orthophosphate (R08577)

## Pathways
- Cysteine and methionine metabolism (rn00270)
- Aminoacyl-tRNA biosynthesis (rn00970)
- Metabolic pathways (rn01100)
- Biosynthesis of amino acids (rn01230)

## Orthologs
- cysteine synthase [EC:2.5.1.47] (K01738)
- Sep-tRNA:Cys-tRNA synthetase [EC:2.5.1.73] (K06868)
- cysteine synthase / O-phosphoserine sulfhydrylase / cystathionine beta-synthase [EC:2.5.1.47 2.5.1.65 4.2.1.22] (K10150)
